# BAV2320 regulon

Organism: Bordetella bronchiseptica RB50
Source: RegPrecise 3
Regulator type: Transcription factor
Size: 1 genes in 1 operons
Method: comparative genomics reconstruction; positions are relative to the first gene's start codon

Regulated operons:
Operon BAV2318
  Site: ACAGGCACAGTTGT-(11)-ACCATAACAGAGTT-(8)-AGATCTGTATCGAT-(11)-GTTGCTGTGCCTGT at -732 (score 19.4)
  BAV2318 (BB2055): hypothetical protein

Regulator family: GntR/MocR
Regulator locus tag: BB2054
Regulog: BAV2320 - Alcaligenaceae
